Organism: Homo sapiens
Source: DIANA-TarBase

Experimentally supported targets (30):
- ADNP (activity dependent neuroprotector homeobox)
- AHNAK (AHNAK nucleoprotein)
- AK6 (adenylate kinase 6)
- ATP6V1A (ATPase H+ transporting V1 subunit A)
- CCDC15 (coiled-coil domain containing 15)
- CDC42BPB (CDC42 binding protein kinase beta)
- CEMIP (cell migration inducing hyaluronidase 1)
- CHD6 (chromodomain helicase DNA binding protein 6)
- CHD8 (chromodomain helicase DNA binding protein 8)
- COL1A2 (collagen type I alpha 2 chain)
- DENND4B (DENN domain containing 4B)
- DHX15 (DEAH-box helicase 15)
- DLST (dihydrolipoamide S-succinyltransferase)
- DYNC1LI2 (dynein cytoplasmic 1 light intermediate chain 2)
- EIF2B5 (eukaryotic translation initiation factor 2B subunit epsilon)
- ENTPD4 (ectonucleoside triphosphate diphosphohydrolase 4)
- EXOC4 (exocyst complex component 4)
- FAM167A (family with sequence similarity 167 member A)
- H2BC4 (H2B clustered histone 4)
- IGF2R (insulin like growth factor 2 receptor)
- KCTD10 (potassium channel tetramerization domain containing 10)
- KIF22 (kinesin family member 22)
- PAPSS2 (3'-phosphoadenosine 5'-phosphosulfate synthase 2)
- RNF19A (ring finger protein 19A, RBR E3 ubiquitin protein ligase)
- SCAF11 (SR-related CTD associated factor 11)
- STARD7 (StAR related lipid transfer domain containing 7)
- TAX1BP3 (Tax1 binding protein 3)
- TBC1D5 (TBC1 domain family member 5)
- WDR1 (WD repeat domain 1)
- ZNFX1 (zinc finger NFX1-type containing 1)

microRNA: hsa-miR-492
